MNXR178791: TRANS-RXNAVI-26433.ce.brachyexp.CPD0-1299_CPD0-1299

Reaction: 2-aminogalactopyranose [side 1] = 2-aminogalactopyranose [side 2]
Mass and charge balanced. Transport between compartments.
Compounds:
- 2-aminogalactopyranose (MNXM34882; metacycM:CPD0-1299), C6H14NO5, charge 1, SMILES [NH3+][C@@H]1O[C@H](CO)[C@H](O)[C@H](O)[C@H]1O

The same reaction in each source database:
- ModelSEED rxn29460 (TRANS-RXNAVI-26433.ce.brachyexp.CPD0-1299_CPD0-1299): 2-aminogalactopyranose [outside] = 2-aminogalactopyranose [inside]
